Single-Molecule Atomic Force Microscopy Reveals Clustering of the Yeast Plasma-Membrane Sensor Wsc1
Single-Molecule Atomic Force Microscopy Reveals Clustering of the Yeast Plasma-Membrane Sensor Wsc1. Jürgen J. Heinisch, et al. PLoS One. 2010;5(6):e11104. PMC2885430, F6

(a) Non-stressing conditions. The CRD domains of Wsc1 sensors interact with cell wall glucans. Two representative glucan chains of the cell wall (CW, shaded in grey) are depicted as interconnected orange dots. Binding of the CRD domain should be transient to allow for lateral movement of sensors in the cell wall and plasma membrane. The CRD domain is followed by a Ser/Thr-rich (STR) region, with blue lines indicating mannosylation. The single transmembrane domain (TMD) of Wsc1 is shown as a red cylinder spanning the plasma membrane (PM). The cytoplasmic tail is curled and not competent for signalling to the thus inactive downstream components Rom2 and Rho1 (light blue and yellow, respectively). (b) As a first response to cell wall stress, the glucan chains are stretched, exerting a force on the Wsc1-STR nanospring through their coupling to CRD. The induced conformational change in the cytoplasmic domain of the sensor, designated by the straight red bar, allows it to interact with and activate Rom2 (dark blue), which in turn promotes activation (exchange of GDP for GTP) of Rho1 (bright yellow), and signalling to the downstream components of the CWI pathway. Concomitantly, the CRD domain adapts an interaction-competent surface structure. (c) Intermolecular interactions of the CRD domains promote sensor clustering, with a concomitant increase of the downstream-signalling components at the internal side of the plasma membrane. This local accumulation enhances the stress signal and the cellular response. We propose to call this signalling complex a sensosome.
